Organism: Homo sapiens
Source: DisGeNet, disease

Members (5):
EHMT2, KL, LEPR, PTGER2, TTC19

Category: Infertility